Vitamin K 3
Canis lupus familiaris, Comparative Toxicogenomics Database, MeSH D024483

Interactions in context:
- DHRS4 protein results in increased reduction of Vitamin K 3 (PMID 17827741)
